Caption: Epithelial cells form a layer that functions as a physical barrier facilitated by tight connections between each cell. A number of tight junction protein components seal the paracellular pathway and conduct gate and fence functions. The mucosal layer is a chemical barrier that is critical to limit the contact between the microbiome and epithelial cells. Immune cells are also a major participant in the immune response and the tolerance of the host against external substances. The graphical illustration was drawn by using the images from Servier Medical Art by Servier, with slight modifications (http://www.servier.com/Powerpoint-image-bank, https://creativecommons.org/licenses/by/3.0/)
Paper: Mechanisms regulating intestinal barrier integrity and its pathological implications. Chaithanya Chelakkot, et al. Exp Mol Med. 2018 Aug;50(8):103. PMC6095905, F1
Pathway figure: Mechanisms regulating intestinal barrier integrity and its pathological implications
